# LexA - Bacillales

Organism: Bacillales
Source: RegPrecise 3
Regulator type: Transcription factor
Regulation mode: repressor
Genomes: Bacillus clausii KSM-K16 (11 genes); Oceanobacillus iheyensis HTE831 (24 genes); Bacillus subtilis subsp. subtilis str. 168 (44 genes); Bacillus cereus ATCC 14579 (13 genes); Geobacillus kaustophilus HTA426 (20 genes); Bacillus halodurans C-125 (16 genes); Bacillus licheniformis DSM 13 (31 genes); Bacillus pumilus SAFR-032 (36 genes); Paenibacillus sp. JDR-2 (12 genes); Bacillus amyloliquefaciens FZB42 (36 genes); Anoxybacillus flavithermus WK1 (26 genes)
Most common sites: ACAAACATAGGTTCGA, TCGAACCTATGTTTGT, AGAAACAAATGTTCTT, CAGAACGATTGTTCTT, AAGAACATTTGTTTCT, AGAAACGTTTGTTCGT

Regulated gene orthologs, most conserved first:
- recA (Recombination protein A): 11 of 11 genomes (ABC2199, OB1624, BSU16940, BC3779, GK1295, BH2383, BLi01918, BPUM_1598, Pjdr2_3379, RBAM_016780, Aflv_1530)
- lexA (SOS-response transcriptional repressor): 11 of 11 genomes (ABC2167, OB1669, BSU17850, BC3690, GK1328, BH2356, BLi02032, BPUM_1686, Pjdr2_2621, RBAM_017650, Aflv_1506)
- yneB (Site-specific recombinase, DNA invertase): 10 of 11 genomes (ABC2166, OB1670, BSU17870, BC3689, GK1330, BH2354, BLi02034, BPUM_1688, RBAM_017670, Aflv_1504)
- uvrB (Excinuclease ABC subunit B): 10 of 11 genomes (ABC3059, OB2488, BSU35170, BC5168, GK3086, BH3595, BLi03759, BPUM_3148, RBAM_032310, Aflv_2547)
- uvrA (Excinuclease ABC subunit A): 10 of 11 genomes (ABC3058, OB2487, BSU35160, BC5167, GK3085, BH3594, BLi03758, BPUM_3147, RBAM_032300, Aflv_2546)
- parE (Topoisomerase IV subunit B (EC 5.99.1.-)): 10 of 11 genomes (ABC1989, OB1693, BSU18090, BC3597, GK1751, BH2140, BPUM_1709, Pjdr2_2492, RBAM_017900, Aflv_1444)
- parC (Topoisomerase IV subunit A (EC 5.99.1.-)): 10 of 11 genomes (ABC1988, OB1694, BSU18100, BC3596, GK1750, BH2139, BPUM_1710, Pjdr2_2493, RBAM_017910, Aflv_1443)
- ynzC (Hypothetical protein): 10 of 11 genomes (OB1671, BSU17880, BC3688, GK1331, BH2353, BLi02035, BPUM_1689, Pjdr2_2623, RBAM_017680, Aflv_1503)
- tkt (Transketolase (EC 2.2.1.1)): 8 of 11 genomes (OB1672, BSU17890, GK1332, BH2352, BLi02036, BPUM_1690, RBAM_017690, Aflv_1502)
- yneF (Hypothetical protein): 7 of 11 genomes (OB1676, BSU17910, GK1334, BLi02038, BPUM_1692, RBAM_017710, Aflv_1501)
- yhjD (Hypothetical protein): 7 of 11 genomes (OB1178, BSU10470, BH2963, BLi01120, BPUM_0989, Pjdr2_1533, RBAM_010690)
- xkdA (Phage-like element PBSX protein xkdA): 7 of 11 genomes (OB0206, BSU12500, GK0489, BLi01317, BPUM_1157, RBAM_012500, Aflv_0776)
- pcrA (ATP-dependent DNA helicase): 7 of 11 genomes (BSU06610, GK0275, BH0648, BLi00715, BPUM_0625, RBAM_007010, Aflv_0246)
- ligA (NAD-dependent DNA ligase): 7 of 11 genomes (BSU06620, GK0276, BH0649, BLi00716, BPUM_0626, RBAM_007020, Aflv_0247)
- yerH (Putative lipoprotein): 7 of 11 genomes (BSU06630, GK0277, BH0650, BLi00717, BPUM_0627, RBAM_007030, Aflv_0248)
- yqjW (DNA polymerase IV (EC 2.7.7.7)): 6 of 11 genomes (ABC3826, BSU23710, BH2741, BPUM_2102, Pjdr2_3737, RBAM_021830)
- ytsJ (NADP-dependent malic enzyme (EC 1.1.1.40)): 6 of 11 genomes (ABC2723, OB2176, BSU29220, BLi03071, BPUM_2565, RBAM_026270)
- yneE (Hypothetical protein): 6 of 11 genomes (OB1673, BSU17900, GK1333, BLi02037, BPUM_1691, RBAM_017700)
- addB (ATP-dependent deoxyribonuclease (subunit B)): 6 of 11 genomes (OB1181, BC1137, GK0681, BPUM_0993, Pjdr2_2219, Aflv_2231)
- addA (ATP-dependent deoxyribonuclease (subunit A)): 6 of 11 genomes (OB1182, BC1138, GK0682, BPUM_0994, Pjdr2_2220, Aflv_2230)
- sda (Sporulation inhibitor sda): 6 of 11 genomes (BSU25690, GK2527, BLi02762, BPUM_2304, RBAM_023990, Aflv_0810)
- dnaE (DNA polymerase III alpha subunit (EC 2.7.7.7)): 5 of 11 genomes (OB2177, BSU29230, BLi03072, BPUM_2566, RBAM_026280)
- yhjE (Alkaline phosphatase like protein): 5 of 11 genomes (OB1179, BLi01121, BPUM_0990, RBAM_010700, Aflv_2232)
- uvrC (Excinuclease ABC subunit C): 5 of 11 genomes (BSU28490, BC4520, BPUM_2506, Pjdr2_4818, RBAM_025550)
- yqhH (Uncharacterized ATP-dependent helicase YqhH, SNF2 family): 4 of 11 genomes (OB1905, BSU24580, RBAM_022900, Aflv_0914)
- yqhG (Hypothetical protein): 4 of 11 genomes (OB1906, BSU24590, RBAM_022910, Aflv_0913)
- ypuD (Hypothetical protein): 4 of 11 genomes (BSU23300, BLi02476, BPUM_2062, RBAM_021430)
- hupA (DNA-binding protein HU 1): 4 of 11 genomes (BSU22790, BLi02414, BPUM_2010, RBAM_020950)
- yhaO (DNA repair exonuclease family protein YhaO): 4 of 11 genomes (BSU09910, BLi01068, BPUM_0934, RBAM_010150)
- yhaN (DNA double-strand break repair rad50 ATPase): 4 of 11 genomes (BSU09920, BLi01069, BPUM_0935, RBAM_010160)
- yhaM (3'-5' exoribonuclease yhaM (EC 3.1.-.-)): 4 of 11 genomes (BSU09930, BLi01070, BPUM_0936, RBAM_010170)
- yhaL (Conserved hypothetical protein): 4 of 11 genomes (BSU09940, BLi01071, BPUM_0937, RBAM_010180)
- ytrH (Sporulation membrane protein): 4 of 11 genomes (BSU29239, BLi03073, BPUM_2567, RBAM_026290)
- ytrI (Sporulation membrane protein): 4 of 11 genomes (BSU29240, BLi03074, BPUM_2568, RBAM_026300)
- ruvA (holliday junction DNA helicase, subunit A): 3 of 11 genomes (ABC1554, BC4415, Aflv_0711)
- ruvB (holliday junction DNA helicase, subunit B): 3 of 11 genomes (ABC1555, BC4414, Aflv_0712)
- sipV (Signal peptidase I (EC 3.4.21.89)): 3 of 11 genomes (OB1180, BLi01122, RBAM_010710)
- vpr (Minor extracellular protease vpr precursor (EC 3.4.21.-)): 3 of 11 genomes (BSU38090, BH0831, BLi04019)
- sbcD (DNA repair exonuclease subunit D): 3 of 11 genomes (GK0683, BPUM_0995, Aflv_2229)
- sbcC (DNA repair exonuclease subunit C): 3 of 11 genomes (GK0684, BPUM_0996, Aflv_2228)
- BH1502 (Hypothetical protein): 3 of 11 genomes (BH1502, BLi00182, BPUM_2882)
- yozL (Hypothetical protein): 2 of 11 genomes (BSU18950, BLi00626)
- ykvR (Hypothetical protein): 2 of 11 genomes (BSU13800, RBAM_013560)
- pbpX (penicillin-binding endopeptidase X): 2 of 11 genomes (BSU16950, BLi00181)
- dinB (Nuclease inhibitor): 2 of 11 genomes (BSU05630, RBAM_037680)
- aprX (Alkaline serine protease): 2 of 11 genomes (BSU17260, RBAM_017070)
- yisB (Putative nuclease component): 2 of 11 genomes (BPUM_0997, Aflv_2227)
- OB1674 (Hypothetical protein): 1 of 11 genomes (OB1674)
- OB1675 (Methyl-accepting chemotaxis protein): 1 of 11 genomes (OB1675)
- uvrX (Putative UV-damage repair protein): 1 of 11 genomes (OB1361)
- ybaK (Putative alkylated deoxynucleotide triphosphohydrolase): 1 of 11 genomes (BSU01520)
- cwlD (Germination-specific N-acetylmuramoyl-L-alanine amidase (EC 3.5.1.28), cell wall hydrolase CwlD): 1 of 11 genomes (BSU01530)
- tagC (Polyglycerol phosphate assembly and export): 1 of 11 genomes (BSU35770)
- yqxL (Magnesium and cobalt transport protein): 1 of 11 genomes (BSU24740)
- ydiO (DNA-cytosine methyltransferase (EC 2.1.1.37)): 1 of 11 genomes (BSU06060)
- ydiP (DNA-cytosine methyltransferase (EC 2.1.1.37)): 1 of 11 genomes (BSU06070)
- Pjdr2_2622 (Peptidoglycan-binding protein): 1 of 11 genomes (Pjdr2_2622)
- vsr (DNA mismatch endonuclease): 1 of 11 genomes (Pjdr2_4666)

Biological process: SOS response
Effector: DNA damage
Regulator family: LexA
